AUP1 (ancient ubiquitous protein 1)
Signalling relations curated in SPIKE. Organism: Homo sapiens.

Interacts with: NDN (IP) [PMID 17353931]; ATG12 (IP) [PMID 17353931]; KPTN (IP) [PMID 17353931]; UBE2G2 (IP) [PMID 17353931]; RNF11 (Y2H) [PMID 15231748]; ILK (IP) [PMID 17353931]